MNXR95343: Acyl-CoA: diacylglycerol acyltransferase (18:4(5Z,9Z,12Z,15Z))

Reaction: 1,2-Diacyl-sn-glycerol (1,2-di-(11Z)-octadecenoyl, 18:1(11Z)/18:1(11Z)) + Coniferonyl-coa = Triacylglycerol (18:1(11Z)/18:1(11Z)/18:4(5Z,9Z,12Z,15Z)) + CoA
Not balanced or not checked.
Compounds:
- 1,2-Diacyl-sn-glycerol (1,2-di-(11Z)-octadecenoyl, 18:1(11Z)/18:1(11Z)) (MNXM145577; biggM:12dgr18111Z18111Z)
- Coniferonyl-coa (MNXM145706; biggM:cacoa)
- Triacylglycerol (18:1(11Z)/18:1(11Z)/18:4(5Z,9Z,12Z,15Z)) (MNXM146641; biggM:tag18111Z18111Z1845Z9Z12Z15Z)
- CoA (MNXM727276; chebi:57287), C21H32N7O16P3S, charge -4, SMILES CC(C)(COP(=O)([O-])OP(=O)([O-])OC[C@H]1O[C@@H](N2C=NC3=C2N=CN=C3N)[C@H](O)[C@@H]1OP(=O)([O-])[O-])[C@@H](O)C(=O)NCCC(=O)NCCS

The same reaction in each source database:
- BiGG ACOADAGAT18111Z18111Z1845Z9Z12Z15Z (Acyl-CoA: diacylglycerol acyltransferase (18:4(5Z,9Z,12Z,15Z))): Coenzyme A + Triacylglycerol (18:1(11Z)/18:1(11Z)/18:4(5Z,9Z,12Z,15Z)) = 1,2-Diacyl-sn-glycerol (1,2-di-(11Z)-octadecenoyl, 18:1(11Z)/18:1(11Z)) + Coniferonyl-coa
- ModelSEED rxn34822 (acyl-CoA: diacylglycerol acyltransferase (18:4(5Z,9Z,12Z,15Z)); R_ACOADAGAT18111Z18111Z1845Z9Z12Z15Z): 1,2-Diacyl-sn-glycerol (1,2-di-(11Z)-octadecenoyl, 18:1(11Z)/18:1(11Z)) + coniferonyl-coa = CoA + Triacylglycerol (18:1(11Z)/18:1(11Z)/18:4(5Z,9Z,12Z,15Z))
